EC 1.16.3.1: ferroxidase

Reaction catalysed:
- 4 Fe(2+) + O2 + 4 H(+) = 4 Fe(3+) + 2 H2O
Other names: ceruloplasmin; HEPH; hephaestin
Class: Oxidoreductases (EC 1.-.-.-) > Oxidizing metal ions (EC 1.16.-.-) > With oxygen as acceptor (EC 1.16.3.-)
Rhea reactions: 4 Fe(2+) + O2 + 4 H(+) = 4 Fe(3+) + 2 H2O (RHEA:11148)
Cofactors recorded on its proteins: heme b (17), Cu cation (7), Fe cation (4), Cu(2+) (4), Fe-coproporphyrin III (1), Fe(2+) (1), Ca(2+) (1)

Swiss-Prot proteins (121 in 74 organisms):
- Aedes aegypti (Yellowfever mosquito) (Culex aegypti): FERH (P41822)
- Anas platyrhynchos (Mallard) (Anas boschas): FTH1 (P80145)
- Aquarana catesbeiana (American bullfrog) (Rana catesbeiana): P07229, P07798
- Arabidopsis thaliana (Mouse-ear cress): FH (Q9ZR07), FER1 (Q39101), FER2 (Q9SRL5), FER3 (Q9LYN2), FER4 (Q9S756)
- Azotobacter vinelandii: bfr (P22759)
- Bacillus thermotolerans (Quasibacillus thermotolerans): IMEF (A0A0F5HNH9)
- Bos taurus (Bovine): FXN (Q05B87), FTH1 (O46414), FTMT (Q2YDI9)
- Brassica napus (Rape): LSC30 (Q96540)
- Brucella melitensis biotype 1 (strain ATCC 23456 / CCUG 17765 / NCTC 10094 / 16M): bfr (P49944)
- Brucella suis biovar 1 (strain 1330): bfr (Q8FW95)
- Caenorhabditis elegans: frh-1 (Q9TY03)
- Canis lupus familiaris (Dog) (Canis familiaris): FTH1 (Q95MP7)
- Cricetulus griseus (Chinese hamster) (Cricetulus barabensis griseus): FTH1 (P29389)
- Desulfovibrio desulfuricans (strain ATCC 27774 / DSM 6949 / MB): bfr (Q93PP9)
- Dictyostelium discoideum (Social amoeba): fxn (Q54C45)
- Drosophila melanogaster (Fruit fly): fh (Q9W385), Fer1HCH (Q7KRU8)
- Echinococcus granulosus (Hydatid tapeworm): O46119
- Equus caballus (Horse): FTH1 (Q8MIP0)
- Escherichia coli (strain K12): bfr (P0ABD3)
- Escherichia coli O6:H1 (strain CFT073 / ATCC 700928 / UPEC): bfr (P0ABD4)
- Felis catus (Cat) (Felis silvestris catus): FTH1 (Q2MHN2)
- Gallus gallus (Chicken): FTH (P08267)
- Glycine max (Soybean) (Glycine hispida): P19976, Q94IC4, Q948P6, Q948P5
- Haliangium ochraceum (strain DSM 14365 / JCM 11303 / SMP-2): fer (D0LZ73)
- Homo sapiens (Human): CP (P00450), FXN (Q16595), FTH1 (P02794), FTMT (Q8N4E7), HEPH (Q9BQS7), HEPHL1 (Q6MZM0)
- Leishmania donovani: LDBPK_251090 (I7HD01)
- Lymnaea stagnalis (Great pond snail) (Helix stagnalis): P42577, P42578
- Macaca fascicularis (Crab-eating macaque) (Cynomolgus monkey): FXN (Q8HXX9)
- Malus baccata var. xiaojinensis (Apple) (Malus xiaojinensis): Q94FY2
- Mus musculus (Mouse): Cp (Q61147), Fxn (O35943), Fth1 (P09528), Ftmt (Q9D5H4), Heph (Q9Z0Z4), Hephl1 (Q3V1H3)
- Mycobacterium avium: bfr (P43314)
- Mycobacterium bovis (strain ATCC BAA-935 / AF2122/97): bfr (P63698), hupB (Q9XB18)
- Mycobacterium leprae (strain TN): bfr (P43315), hupB (O33125)
- Mycobacterium tuberculosis (strain ATCC 25177 / H37Ra): hupB (A5U6Z7)
- Mycobacterium tuberculosis (strain ATCC 25618 / H37Rv): bfrB (P9WNE5), bfr (P9WPQ9), hupB (P9WMK7), mmcO (I6WZK7)
- Mycobacterium tuberculosis (strain ATCC 35801 / TMC 107 / Erdman): bfrB (H8F1Z2)
- Mycobacterium tuberculosis (strain CDC 1551 / Oshkosh): bfrB (P9WNE4), bfr (P9WPQ8), hupB (P9WMK6)
- Mycolicibacterium paratuberculosis (strain ATCC BAA-968 / K-10) (Mycobacterium paratuberculosis): bfr (P45430)
- Mycolicibacterium smegmatis (strain ATCC 700084 / mc(2)155) (Mycobacterium smegmatis): bfrB (A0R647), hup (Q9ZHC5)
- Neisseria gonorrhoeae: bfrA (P0A0R2)
- Neisseria meningitidis serogroup A / serotype 4A (strain DSM 15465 / Z2491): bfrA (P56998)
- Neisseria meningitidis serogroup B (strain ATCC BAA-335 / MC58): bfrA (P0A0R1)
- Nicotiana tabacum (Common tobacco): FER1 (Q8RX97), FER2 (Q8H1T3)
- Nitrobacter winogradskyi (Nitrobacter agilis): bfr (P13570)
- Oryctolagus cuniculus (Rabbit): FTH1 (P25915)
- Ovis aries (Sheep): CP (Q9XT27), FTH1 (P18685)
- Pacifastacus leniusculus (Signal crayfish): Q26061
- Papilio xuthus (Asian swallowtail butterfly): PxFerHCH (I4DJ24)
- Paramagnetospirillum magnetotacticum (Aquaspirillum magnetotacticum): bfr2 (O50171)
- Phaseolus vulgaris (Kidney bean) (French bean): PFE (P25699)
- Pisum sativum (Garden pea) (Lathyrus oleraceus): P19975, P83445
- Pongo abelii (Sumatran orangutan) (Pongo pygmaeus abelii): FTH1 (Q5R8J7)
- Pseudomonas aeruginosa (strain ATCC 15692 / DSM 22644 / CIP 104116 / JCM 14847 / LMG 12228 / 1C / PRS 101 / PAO1): bfrB (Q9HY79), ftnA (Q9HWF9)
- Pseudomonas putida (Arthrobacter siderocapsulatus): ftnA (P77930)
- Pyrococcus furiosus (strain ATCC 43587 / DSM 3638 / JCM 8422 / Vc1): enc (Q8U1L4)
- Rattus norvegicus (Rat): Cp (P13635), Fxn (D3ZYW7), Fth1 (P19132), Heph (Q920H8)
- Rhodobacter capsulatus (Rhodopseudomonas capsulata): bfr (Q59738)
- Rhodospirillum rubrum (strain ATCC 11170 / ATH 1.1.1 / DSM 467 / LMG 4362 / NCIMB 8255 / S1): fer (Q2RVS1)
- Saccharomyces cerevisiae (strain ATCC 204508 / S288c) (Baker's yeast): FET3 (P38993), YFH1 (Q07540)
- Salmo salar (Atlantic salmon): P49946, P49947
- Salmonella typhimurium (strain LT2 / SGSC1412 / ATCC 700720): bfr (O68926)
- Schistosoma mansoni (Blood fluke): SCM-1 (P25319), SCM-2 (P25320)
- Schizosaccharomyces pombe (strain 972 / ATCC 24843) (Fission yeast): SPCC1183.03c (O74831)
- Serratia marcescens: bfr (O68935)
- Streptomyces coelicolor (strain ATCC BAA-471 / A3(2) / M145): bfr (Q9S2N0)
- Sus scrofa (Pig): FTH1 (P19130)
- Synechocystis sp. (strain ATCC 27184 / PCC 6803 / Kazusa): bfrA (P24602)
- Trematomus bernacchii (Emerald rockcod) (Pseudotrematomus bernacchii): P85838, P85836, P85839
- Trematomus newnesi (Dusky notothen): P85837, P85835
- Trichoplusia ni (Cabbage looper): Fer1HCH (A0A7E5WTY7)
- Trichosurus vulpecula (Brush-tailed possum): FTH1 (Q9XT73)
- Vigna unguiculata (Cowpea): PFE2 (Q41709), O65100
- Xenopus laevis (African clawed frog): Q7SXA6, fth1-a (P49948), fth1-b (P17663)
- Zea mays (Maize): FER1 (P29036), FER2 (P29390)
